Organism: Homo sapiens
Source: UniProt tissue, tissue

Members (17):
- BUB1, CRAT, DSC1, DSG4, FGF12, HUS1B, LAMP2, MTNR1B, NID2, NR5A2, PRKCH, PTPRK, PTPRU, RBMXL2, SIVA1, SLC17A4, SRPX

Category: Less